Relations of Homo sapiens Nicotinate in Recon X, through Pathway Commons
The pairs below are inferred automatically from reactions and complexes. Any citations are for those, not for the pair itself.

Nicotinate is produced from nicotinate D-ribonucleotide(2-) [PMID 17604275].
Nicotinate is used to produce D-ribosylnicotinate; nicotinate D-ribonucleotide(2-) [PMID 17604275].
Nicotinate reacts with 5-O-phosphonato-alpha-D-ribofuranosyl diphosphate(5-) [PMID 17604275]; alpha-D-ribose 1-phosphate(2-).